Thiamethoxam
Danio rerio, Comparative Toxicogenomics Database, MeSH D000077922

Effects on cell and tissue processes:
- Thiamethoxam results in decreased cellular metabolic process, in Hepatocytes, Cell Line (PMID 35608517)
- Thiamethoxam affects cellular response to chemical stimulus, in Hepatocytes, Cell Line, Intracellular Space (PMID 35608517)
- [Thiamethoxam affects cellular response to chemical stimulus] which results in decreased metabolism of Tretinoin, in Hepatocytes, Cell Line, Intracellular Space (PMID 35608517)
- [[Thiamethoxam affects cellular response to chemical stimulus] which results in decreased metabolism of Tretinoin] which results in increased abundance of Tretinoin, in Hepatocytes, Cell Line, Intracellular Space (PMID 35608517)
- [Thiamethoxam affects cellular response to chemical stimulus] which results in increased abundance of Tretinoin, in Hepatocytes, Cell Line, Intracellular Space (PMID 35608517)
